Pathway figure: Synthesis of ML236 (8)
Paper: Synthesis and physicochemical characterization of novel phenotypic probes targeting the nuclear factor-kappa B signaling pathway. Paul M Hershberger, et al. Beilstein J Org Chem. 2013;9:900-907. PMC3678512, S2
